Target: RC3H2
Organism: Homo sapiens
Identifier: Q9HBD1
Protein name: Roquin-2

Regulation collected from pathway and interaction resources:
- BIRC6+RPS27A complex activates RC3H2 [SIGNOR; PMID 34199813]
- BIRC6+UBA52 complex activates RC3H2 [SIGNOR; PMID 34199813]
- BIRC6+UBB complex activates RC3H2 [SIGNOR; PMID 34199813]
- BIRC6+UBC complex activates RC3H2 [SIGNOR; PMID 34199813]
- CNOT1+CNOT10+CNOT11+CNOT2+CNOT3+CNOT4+CNOT6+CNOT6L+CNOT7+CNOT8+CNOT9+TNKS1BP1 complex inhibits RC3H2 [SIGNOR; PMID 31320642]
- RPS27A+UBE2A complex activates RC3H2 [SIGNOR; PMID 34199813]
- RPS27A+UBE2B complex activates RC3H2 [SIGNOR; PMID 34199813]
- RPS27A+UBE2C complex activates RC3H2 [SIGNOR; PMID 34199813]
- RPS27A+UBE2D1 complex activates RC3H2 [SIGNOR; PMID 34199813]
- RPS27A+UBE2D2 complex activates RC3H2 [SIGNOR; PMID 34199813]
- RPS27A+UBE2D3 complex activates RC3H2 [SIGNOR; PMID 34199813]
- RPS27A+UBE2D4 complex activates RC3H2 [SIGNOR; PMID 34199813]
- RPS27A+UBE2E1 complex activates RC3H2 [SIGNOR; PMID 34199813]
- RPS27A+UBE2E2 complex activates RC3H2 [SIGNOR; PMID 34199813]
- RPS27A+UBE2E3 complex activates RC3H2 [SIGNOR; PMID 34199813]
- RPS27A+UBE2G1 complex activates RC3H2 [SIGNOR; PMID 34199813]
- RPS27A+UBE2G2 complex activates RC3H2 [SIGNOR; PMID 34199813]
- RPS27A+UBE2H complex activates RC3H2 [SIGNOR; PMID 34199813]
- RPS27A+UBE2I complex activates RC3H2 [SIGNOR; PMID 34199813]
- RPS27A+UBE2J1 complex activates RC3H2 [SIGNOR; PMID 34199813]
- RPS27A+UBE2J2 complex activates RC3H2 [SIGNOR; PMID 34199813]
- RPS27A+UBE2K complex activates RC3H2 [SIGNOR; PMID 34199813]
- RPS27A+UBE2L3 complex activates RC3H2 [SIGNOR; PMID 34199813]
- RPS27A+UBE2L5 complex activates RC3H2 [SIGNOR; PMID 34199813]
- RPS27A+UBE2L6 complex activates RC3H2 [SIGNOR; PMID 34199813]
- RPS27A+UBE2M complex activates RC3H2 [SIGNOR; PMID 34199813]
- RPS27A+UBE2N complex activates RC3H2 [SIGNOR; PMID 34199813]
- RPS27A+UBE2NL complex activates RC3H2 [SIGNOR; PMID 34199813]
- RPS27A+UBE2Q1 complex activates RC3H2 [SIGNOR; PMID 34199813]
- RPS27A+UBE2Q2 complex activates RC3H2 [SIGNOR; PMID 34199813]
- RPS27A+UBE2R2 complex activates RC3H2 [SIGNOR; PMID 34199813]
- RPS27A+UBE2S complex activates RC3H2 [SIGNOR; PMID 34199813]
- RPS27A+UBE2T complex activates RC3H2 [SIGNOR; PMID 34199813]
- RPS27A+UBE2U complex activates RC3H2 [SIGNOR; PMID 34199813]
- RPS27A+UBE2V1 complex activates RC3H2 [SIGNOR; PMID 34199813]
- RPS27A+UBE2V2 complex activates RC3H2 [SIGNOR; PMID 34199813]
- RPS27A+UBE2W complex activates RC3H2 [SIGNOR; PMID 34199813]
- RPS27A+UBE2Z complex activates RC3H2 [SIGNOR; PMID 34199813]
- UBA52+UBE2A complex activates RC3H2 [SIGNOR; PMID 34199813]
- UBA52+UBE2B complex activates RC3H2 [SIGNOR; PMID 34199813]
- UBA52+UBE2C complex activates RC3H2 [SIGNOR; PMID 34199813]
- UBA52+UBE2D1 complex activates RC3H2 [SIGNOR; PMID 34199813]
- UBA52+UBE2D2 complex activates RC3H2 [SIGNOR; PMID 34199813]
- UBA52+UBE2D3 complex activates RC3H2 [SIGNOR; PMID 34199813]
- UBA52+UBE2D4 complex activates RC3H2 [SIGNOR; PMID 34199813]
- UBA52+UBE2E1 complex activates RC3H2 [SIGNOR; PMID 34199813]
- UBA52+UBE2E2 complex activates RC3H2 [SIGNOR; PMID 34199813]
- UBA52+UBE2E3 complex activates RC3H2 [SIGNOR; PMID 34199813]
- UBA52+UBE2G1 complex activates RC3H2 [SIGNOR; PMID 34199813]
- UBA52+UBE2G2 complex activates RC3H2 [SIGNOR; PMID 34199813]
- UBA52+UBE2H complex activates RC3H2 [SIGNOR; PMID 34199813]
- UBA52+UBE2I complex activates RC3H2 [SIGNOR; PMID 34199813]
- UBA52+UBE2J1 complex activates RC3H2 [SIGNOR; PMID 34199813]
- UBA52+UBE2J2 complex activates RC3H2 [SIGNOR; PMID 34199813]
- UBA52+UBE2K complex activates RC3H2 [SIGNOR; PMID 34199813]
- UBA52+UBE2L3 complex activates RC3H2 [SIGNOR; PMID 34199813]
- UBA52+UBE2L5 complex activates RC3H2 [SIGNOR; PMID 34199813]
- UBA52+UBE2L6 complex activates RC3H2 [SIGNOR; PMID 34199813]
- UBA52+UBE2M complex activates RC3H2 [SIGNOR; PMID 34199813]
- UBA52+UBE2N complex activates RC3H2 [SIGNOR; PMID 34199813]
- UBA52+UBE2NL complex activates RC3H2 [SIGNOR; PMID 34199813]
- UBA52+UBE2Q1 complex activates RC3H2 [SIGNOR; PMID 34199813]
- UBA52+UBE2Q2 complex activates RC3H2 [SIGNOR; PMID 34199813]
- UBA52+UBE2R2 complex activates RC3H2 [SIGNOR; PMID 34199813]
- UBA52+UBE2S complex activates RC3H2 [SIGNOR; PMID 34199813]
- UBA52+UBE2T complex activates RC3H2 [SIGNOR; PMID 34199813]
- UBA52+UBE2U complex activates RC3H2 [SIGNOR; PMID 34199813]
- UBA52+UBE2V1 complex activates RC3H2 [SIGNOR; PMID 34199813]
- UBA52+UBE2V2 complex activates RC3H2 [SIGNOR; PMID 34199813]
- UBA52+UBE2W complex activates RC3H2 [SIGNOR; PMID 34199813]
- UBA52+UBE2Z complex activates RC3H2 [SIGNOR; PMID 34199813]
- UBB+UBE2A complex activates RC3H2 [SIGNOR; PMID 34199813]
- UBB+UBE2B complex activates RC3H2 [SIGNOR; PMID 34199813]
- UBB+UBE2C complex activates RC3H2 [SIGNOR; PMID 34199813]
- UBB+UBE2D1 complex activates RC3H2 [SIGNOR; PMID 34199813]
- UBB+UBE2D2 complex activates RC3H2 [SIGNOR; PMID 34199813]
- UBB+UBE2D3 complex activates RC3H2 [SIGNOR; PMID 34199813]
- UBB+UBE2D4 complex activates RC3H2 [SIGNOR; PMID 34199813]
- UBB+UBE2E1 complex activates RC3H2 [SIGNOR; PMID 34199813]
- UBB+UBE2E2 complex activates RC3H2 [SIGNOR; PMID 34199813]
- UBB+UBE2E3 complex activates RC3H2 [SIGNOR; PMID 34199813]
- UBB+UBE2G1 complex activates RC3H2 [SIGNOR; PMID 34199813]
- UBB+UBE2G2 complex activates RC3H2 [SIGNOR; PMID 34199813]
- UBB+UBE2H complex activates RC3H2 [SIGNOR; PMID 34199813]
- UBB+UBE2I complex activates RC3H2 [SIGNOR; PMID 34199813]
- UBB+UBE2J1 complex activates RC3H2 [SIGNOR; PMID 34199813]
- UBB+UBE2J2 complex activates RC3H2 [SIGNOR; PMID 34199813]
- UBB+UBE2K complex activates RC3H2 [SIGNOR; PMID 34199813]
- UBB+UBE2L3 complex activates RC3H2 [SIGNOR; PMID 34199813]
- UBB+UBE2L5 complex activates RC3H2 [SIGNOR; PMID 34199813]
- UBB+UBE2L6 complex activates RC3H2 [SIGNOR; PMID 34199813]
- UBB+UBE2M complex activates RC3H2 [SIGNOR; PMID 34199813]
- UBB+UBE2N complex activates RC3H2 [SIGNOR; PMID 34199813]
- UBB+UBE2NL complex activates RC3H2 [SIGNOR; PMID 34199813]
- UBB+UBE2Q1 complex activates RC3H2 [SIGNOR; PMID 34199813]
- UBB+UBE2Q2 complex activates RC3H2 [SIGNOR; PMID 34199813]
- UBB+UBE2R2 complex activates RC3H2 [SIGNOR; PMID 34199813]
- UBB+UBE2S complex activates RC3H2 [SIGNOR; PMID 34199813]
- UBB+UBE2T complex activates RC3H2 [SIGNOR; PMID 34199813]
- UBB+UBE2U complex activates RC3H2 [SIGNOR; PMID 34199813]
- UBB+UBE2V1 complex activates RC3H2 [SIGNOR; PMID 34199813]
- UBB+UBE2V2 complex activates RC3H2 [SIGNOR; PMID 34199813]
- UBB+UBE2W complex activates RC3H2 [SIGNOR; PMID 34199813]
- UBB+UBE2Z complex activates RC3H2 [SIGNOR; PMID 34199813]
- UBC+UBE2A complex activates RC3H2 [SIGNOR; PMID 34199813]
- UBC+UBE2B complex activates RC3H2 [SIGNOR; PMID 34199813]
- UBC+UBE2C complex activates RC3H2 [SIGNOR; PMID 34199813]
- UBC+UBE2D1 complex activates RC3H2 [SIGNOR; PMID 34199813]
- UBC+UBE2D2 complex activates RC3H2 [SIGNOR; PMID 34199813]
- UBC+UBE2D3 complex activates RC3H2 [SIGNOR; PMID 34199813]
- UBC+UBE2D4 complex activates RC3H2 [SIGNOR; PMID 34199813]
- UBC+UBE2E1 complex activates RC3H2 [SIGNOR; PMID 34199813]
- UBC+UBE2E2 complex activates RC3H2 [SIGNOR; PMID 34199813]
- UBC+UBE2E3 complex activates RC3H2 [SIGNOR; PMID 34199813]
- UBC+UBE2G1 complex activates RC3H2 [SIGNOR; PMID 34199813]
- UBC+UBE2G2 complex activates RC3H2 [SIGNOR; PMID 34199813]
- UBC+UBE2H complex activates RC3H2 [SIGNOR; PMID 34199813]
- UBC+UBE2I complex activates RC3H2 [SIGNOR; PMID 34199813]
- UBC+UBE2J1 complex activates RC3H2 [SIGNOR; PMID 34199813]
- UBC+UBE2J2 complex activates RC3H2 [SIGNOR; PMID 34199813]
- UBC+UBE2K complex activates RC3H2 [SIGNOR; PMID 34199813]
- UBC+UBE2L3 complex activates RC3H2 [SIGNOR; PMID 34199813]
- UBC+UBE2L5 complex activates RC3H2 [SIGNOR; PMID 34199813]
- UBC+UBE2L6 complex activates RC3H2 [SIGNOR; PMID 34199813]
- UBC+UBE2M complex activates RC3H2 [SIGNOR; PMID 34199813]
- UBC+UBE2N complex activates RC3H2 [SIGNOR; PMID 34199813]
- UBC+UBE2NL complex activates RC3H2 [SIGNOR; PMID 34199813]
- UBC+UBE2Q1 complex activates RC3H2 [SIGNOR; PMID 34199813]
- UBC+UBE2Q2 complex activates RC3H2 [SIGNOR; PMID 34199813]
- UBC+UBE2R2 complex activates RC3H2 [SIGNOR; PMID 34199813]
- UBC+UBE2S complex activates RC3H2 [SIGNOR; PMID 34199813]
- UBC+UBE2T complex activates RC3H2 [SIGNOR; PMID 34199813]
- UBC+UBE2U complex activates RC3H2 [SIGNOR; PMID 34199813]
- UBC+UBE2V1 complex activates RC3H2 [SIGNOR; PMID 34199813]
- UBC+UBE2V2 complex activates RC3H2 [SIGNOR; PMID 34199813]
- UBC+UBE2W complex activates RC3H2 [SIGNOR; PMID 34199813]
- UBC+UBE2Z complex activates RC3H2 [SIGNOR; PMID 34199813]
- CNOT1+CNOT10+CNOT11+CNOT2+CNOT3+CNOT4+CNOT6+CNOT6L+CNOT7+CNOT8+CNOT9+TNKS1BP1 complex represses the mRNA of RC3H2 [SIGNOR; PMID 31320642]
- Binding partners, no direction known: UBE2N [HINT, Lit-BM-17; PMID 26489670, 19549727]

Intercellular roles and location: intracellular, receptor